A biochemical reaction

## Equation
Phenylpyruvate <=> Phenylacetaldehyde + CO2

## Compounds
- CO2 (C00011, CO2)
- Phenylpyruvate (C00166, C9H8O3)
- Phenylacetaldehyde (C00601, C8H8O)

## Substrate-product pairs
- Phenylpyruvate / Phenylacetaldehyde (RC00506)

## Pathways
- Phenylalanine metabolism (map00360)
- Metabolic pathways (map01100)

Name of this reaction: phenylpyruvate carboxy-lyase (phenylacetaldehyde-forming)
KEGG reaction R01377

## Enzymes
- phenylpyruvate decarboxylase (EC 4.1.1.43)
- (EC 4.1.1.-)

## Orthologs
- phenylpyruvate decarboxylase (ARO10, K12732): budding yeast ARO10

## Cross-references
- RHEA: 14188

## References
- Hwang JY et al. Simultaneous synthesis of 2-phenylethanol and L-homophenylalanine using aromatic transaminase with yeast Ehrlich pathway. Biotechnol Bioeng 102:1323-9 (2009) PMID:19016485
